Curated chemical-gene interactions, Comparative Toxicogenomics Database
Organism: Mus musculus

The compound results in increased expression of protein:
- Ucp2 (PMID 15026812)

Interactions in context:
- 3-(2-ethylphenoxy)-1-(1,2,3,4-tetrahydronaphth-1-ylamino)-2-propanol oxalate inhibits the reaction [the compound results in increased expression of UCP2 protein] (PMID 15026812)

Compound: lipid mobilizing substance (MeSH C008287)
